FAM53B-AS1 (Homo sapiens): relations recorded in Comparative Toxicogenomics Database

FAM53B-AS1 is affected by Lactic Acid [PMID 30851411].